Thiamine diphosphate biosynthesis in Syntrophus aciditrophicus (strain SB)

Class: Cofactor biosynthesis

Member: Phosphomethylpyrimidine synthase, gene thiC (SYNAS_12670), UniProt Q2LSU0, EC 4.1.99.17
  5-amino-1-(5-phospho-beta-D-ribosyl)imidazole + S-adenosyl-L-methionine = 4-amino-2-methyl-5-(phosphooxymethyl)pyrimidine + CO + 5'-deoxyadenosine + formate + L-methionine + 3 H(+) [RHEA:24840]
  Cofactors: [4Fe-4S] cluster
  Function: Catalyzes the synthesis of the hydroxymethylpyrimidine phosphate (HMP-P) moiety of thiamine from aminoimidazole ribotide (AIR) in a radical S-adenosyl-L-methionine (SAM)-dependent reaction.
  Evidence for the pathway: by sequence model

Sub-pathway: 4-methyl-5-(2-phosphoethyl)-thiazole from 5-(2-hydroxyethyl)-4-methylthiazole
Step 1 of 1: Hydroxyethylthiazole kinase, gene thiM (SYNAS_27070), UniProt Q2LWX9, EC 2.7.1.50
  5-(2-hydroxyethyl)-4-methylthiazole + ATP = 4-methyl-5-(2-phosphooxyethyl)-thiazole + ADP + H(+) [RHEA:24212]
  Cofactors: Mg(2+)
  Function: Catalyzes the phosphorylation of the hydroxyl group of 4-methyl-5-beta-hydroxyethylthiazole (THZ).
  Evidence for the pathway: by sequence model
